Action of commonly used systemic agents in treatment of renal cell carcinoma (RCC)
Renal cell carcinoma: new insights and challenges for a clinician scientist. Roman Shingarev, et al. Am J Physiol Renal Physiol. 2017 Aug 1;313(2):F145-F154. PMC5582896, Fig. 1

Mechanisms of action of commonly used systemic agents in treatment of renal cell carcinoma (RCC). Multiple strategies have been developed for the treatment of advanced RCC. High-dose IL-2 is still the first-line treatment for the minority of patients with intact organ function. If available, protocol treatment with nivolumab is another preferred strategy aimed at activating an immune response against RCC. It can also be used for patients with progression of disease on molecularly targeted therapy that includes vascular endothelial growth factor (VEGF) antibody, bevacizumab, and multiple small-molecule tyrosine kinase inhibitors (TKI) active against VEGF receptor and, in the case of sorafenib, against members of the mitogen-activated protein kinase (MAPK)/extracellular signal-regulated kinases (ERK) that promote endothelial cell proliferation and angiogenesis. Mammalian target of rapamycin (mTOR) inhibitors, including everolimus and temsirolimus, disrupt growth factor signaling via the phosphatidylinositol-3-kinase (PI3K)/protein kinase B (Akt)/mTOR pathway regulating cell proliferation. At present, these agents are recommended for patients not responding to first-line anti-VEGF therapy.

Automatic matches of the figure's words to Homo sapiens gene names (unchecked): PIK3CD, PIK3R3, PIK3CB, PIK3R6, PIK3CG, PIK3CA, IL2, VEGFD, PIK3R5, AKT3, MTOR, PIK3R4, AKT2, MAPK1, MAPK3, MAPK12, MAPK13, PGF, AKT1, MAPK9, VEGFB, VEGFC, VEGFA, MAPK8, MAPK14, MAPK11, MAPK10
